# Thymosin beta
Organism: Homo sapiens
Source: UniProt family, family

Members (6):
- TMSB10, TMSB15A, TMSB15B, TMSB15C, TMSB4X, TMSB4Y